IMP biosynthesis via de novo pathway in Clostridium botulinum (strain Loch Maree / Type A3)

Class: Purine metabolism

Sub-pathway: 5-amino-1-(5-phospho-D-ribosyl)imidazole from N(2)-formyl-N(1)-(5-phospho-D-ribosyl)glycinamide
Step 2 of 2: Phosphoribosylformylglycinamidine cyclo-ligase, gene purM (CLK_2271), UniProt B1KZ57, EC 6.3.3.1
  2-formamido-N(1)-(5-O-phospho-beta-D-ribosyl)acetamidine + ATP = 5-amino-1-(5-phospho-beta-D-ribosyl)imidazole + ADP + phosphate + H(+) [RHEA:23032]
  Location: Cytoplasm
  Evidence for the pathway: by sequence model

Sub-pathway: 5-amino-1-(5-phospho-D-ribosyl)imidazole-4-carboxamide from 5-amino-1-(5-phospho-D-ribosyl)imidazole-4-carboxylate
Step 1 of 2: Phosphoribosylaminoimidazole-succinocarboxamide synthase, gene purC (CLK_2273), UniProt B1KZ59, EC 6.3.2.6
  5-amino-1-(5-phospho-D-ribosyl)imidazole-4-carboxylate + L-aspartate + ATP = (2S)-2-[5-amino-1-(5-phospho-beta-D-ribosyl)imidazole-4-carboxamido]succinate + ADP + phosphate + 2 H(+) [RHEA:22628]
  Evidence for the pathway: by sequence model

Sub-pathway: 5-formamido-1-(5-phospho-D-ribosyl)imidazole-4-carboxamide from 5-amino-1-(5-phospho-D-ribosyl)imidazole-4-carboxamide (10-formyl THF route)
Step 1 of 1: Bifunctional purine biosynthesis protein PurH, gene purH (CLK_2269), UniProt B1KZ55, EC 2.1.2.3, 3.5.4.10
  (6R)-10-formyltetrahydrofolate + 5-amino-1-(5-phospho-beta-D-ribosyl)imidazole-4-carboxamide = 5-formamido-1-(5-phospho-D-ribosyl)imidazole-4-carboxamide + (6S)-5,6,7,8-tetrahydrofolate [RHEA:22192]
  IMP + H2O = 5-formamido-1-(5-phospho-D-ribosyl)imidazole-4-carboxamide [RHEA:18445]
  Evidence for the pathway: by sequence model

Sub-pathway: IMP from 5-formamido-1-(5-phospho-D-ribosyl)imidazole-4-carboxamide
Step 1 of 1: Bifunctional purine biosynthesis protein PurH, gene purH (CLK_2269), UniProt B1KZ55, EC 2.1.2.3, 3.5.4.10
  (6R)-10-formyltetrahydrofolate + 5-amino-1-(5-phospho-beta-D-ribosyl)imidazole-4-carboxamide = 5-formamido-1-(5-phospho-D-ribosyl)imidazole-4-carboxamide + (6S)-5,6,7,8-tetrahydrofolate [RHEA:22192]
  IMP + H2O = 5-formamido-1-(5-phospho-D-ribosyl)imidazole-4-carboxamide [RHEA:18445]
  Evidence for the pathway: by sequence model
